protein N-lysine methyltransferase METTL21A
KEGG ortholog K21804
Symbol: METTL21A
EC: 2.1.1.-

## Functional classification
- KEGG Orthology (KO) > Brite Hierarchies > Protein families: genetic information processing > Chaperones and folding catalysts
- Chaperones and folding catalysts > Other chaperones and cochaperones > Others

## Genes in model organisms
- Homo sapiens (human): METTL21A
- Mus musculus (house mouse): Mettl21a
- Saccharomyces cerevisiae (budding yeast): EFM6
- Arabidopsis thaliana (thale cress): AT1G73320
- Rattus norvegicus (rat): Mettl21a
- Danio rerio (zebrafish): mettl21a
- Oryza sativa japonica (Japanese rice): 4339829

## Cross-references
- GO: 0016279 0030544

## References
- Jakobsson ME et al. Identification and characterization of a novel human methyltransferase modulating Hsp70 protein function through lysine methylation. J Biol Chem 288:27752-63 (2013) doi:10.1074/jbc.M113.483248
